Caption: Descriptive model of the mechanism of cold stress reducing GSH by inhibiting ATP hydrolysis in rice leaves. The γ-EC and Gly is converted into GSH by Glutathione synthetase (GSH-S) in plants. This pathway requires energy consumption (ATP). Under cold stress, ATP content significantly increases in the cold susceptible cultivar, indicating that it is not inhibited by stress. In contrast, cold stress inhibits the hydrolysis of ATP, resulting in low GSH accumulation, thereby reducing available energy. γ-EC, γ-glutamylcysteine; Gly, Glycine
Paper: ATP Hydrolysis Determines Cold Tolerance by Regulating Available Energy for Glutathione Synthesis in Rice Seedling Plants. Pinghui Yu, et al. Rice (N Y). 2020;13:23. PMC7145886, F7
Pathway figure: Descriptive model of the mechanism of cold stress reducing GSH by inhibiting ATP hydrolysis in rice leaves
